Transcription factor: SPDEF (SAM pointed domain containing ETS transcription factor)
Species: Homo sapiens
Database: TRRUST v2
Content: regulatory links found by sentence-based text mining and checked by hand

Activated targets (7):
- SPINK4 (serine peptidase inhibitor Kazal type 4): PMID 19786015
- CDH1 (cadherin 1): PMID 23449978
- SQSTM1 (sequestosome 1): PMID 12700667
- SERPINB5 (serpin family B member 5): PMID 12907642
- MUC2 (mucin 2, oligomeric mucus/gel-forming): PMID 19786015
- RETNLB (resistin like beta): PMID 19786015
- AGR2 (anterior gradient 2, protein disulphide isomerase family member): PMID 19786015

Repressed targets (2):
- PLAUR (plasminogen activator, urokinase receptor): PMID 12907642
- MMP9 (matrix metallopeptidase 9): PMID 20550708, 22761428

Targets, direction not stated (1):
- KLK3 (kallikrein related peptidase 3): PMID 16237704, 17483333
